Pathway figure: microRNAs, the Link Between Dengue Virus and the Host Genome
Paper: microRNAs, the Link Between Dengue Virus and the Host Genome. Yinghua Su, et al. Front Microbiol. 2021;12:714409. PMC8385664, F2
Possible Homo sapiens genes, matched automatically to the figure's text: TLR7, MYD88, IRF3, GSK3B
Possible Mus musculus genes, matched automatically to the figure's text: Tlr7, Myd88, Irf3, Gsk3b

Caption: Pattern of miR-34 (the black arrow) and miR-424 (the red arrow) that inhibit or promote DENV replication by regulating host factors. (a) The induction of the innate response by virus infection or other stimuli through pattern recognition/retinoic acid inducible gene I (RIG-I)-like receptors. (b)Viral infection leads to activation of innate immunity and first induces phosphorylation of TANK-binding kinase 1 (TBK1). (c) This is followed by the phosphorylation or homodimerization of the interferon regulatory factor 3 (IRF3), (d) and then it translocated into the nucleus, where it induces the transcription of type I Interferons (IFNs) and interferon-stimulated genes. (e) Meanwhile, the viral infection also activate the Wnt signaling pathway, (f) leading to the repression of the Glycogen synthase kinase 3 beta (GS3Kβ) phosphorylation, and (g) which suppresses the IFN pathway by interacting with TBK1. The intersection between these two pathways suggests that the Wnt signaling pathway has the ability to modulate the innate inflammatory response. (h) miR-34 can act as an inhibitor of the Wnt signaling pathway to enhance type I IFN signaling, leading to a cellular antiviral status (). (i) miR-424 suppresses expression of the E3 ubiquitin ligase SIAH1; (j) SIAH1 binds to and ubiquitinates the innate immune adaptor protein MyD88; (k) SIAH1 knockdown inhibits proteasome-dependent degradation of MyD88; (l) Inhibition of SIAH1 increases MyD88-Mediated NF-kB signaling during DENV2 infection; (m) and further promote the production of the NF-kB–activated proinflammatory cytokines.
